Organism: Mycobacterium marinum M
Source: RegPrecise 3
Regulator type: Transcription factor
Regulation mode: repressor
Size: 2 genes in 2 operons
Method: comparative genomics reconstruction; positions are relative to the first gene's start codon

Regulated operons:
Operon mntH
  Site: TGTTTCGGCTAGCCTCACTT at -54 (score 5.5)
  mntH (MMAR_4584): Manganese transport protein MntH
Operon COG2119
  Site: GGATACGGCCGCCCGAACTT at -216 (score 4.6)
  COG2119 (MMAR_5398): Predicted manganese transporter, COG2119 family

Regulon: MntR regulon
Biological process: Manganese homeostasis
Effector: Manganese ion, (Mn2+)
Regulator family: DtxR
Regulator locus tag: MMAR_1920
Regulog: MntR - Mycobacteriaceae
